Organism: Homo sapiens

Regulation collected from pathway and interaction resources:
- HNF4A (Hepatocyte nuclear factor 4-alpha) induces transcription of [this gene product] [TransmiR; PMID 23775631]

Target: hsa-miR-758
Identifier: MIMAT0003879